MNXR189638: GDP-D-mannose dehydratase

Reaction: GDP-4-dehydro-alpha-D-rhamnose + H2O = GDP-alpha-D-mannose
Mass and charge balanced.
Compounds:
- GDP-4-dehydro-alpha-D-rhamnose (MNXM1104155; chebi:57964), C16H21N5O15P2, charge -2, SMILES C[C@H]1O[C@H](OP(=O)([O-])OP(=O)([O-])OC[C@H]2O[C@@H](N3C=NC4=C3N=C(N)NC4=O)[C@H](O)[C@@H]2O)[C@@H](O)[C@@H](O)C1=O
- H2O (WATER; mnx:WATER), H2O, charge 0, SMILES [H]O[H]
- GDP-alpha-D-mannose (MNXM1104188; chebi:57527), C16H23N5O16P2, charge -2, SMILES NC1=NC2=C(N=CN2[C@@H]2O[C@H](COP(=O)([O-])OP(=O)([O-])O[C@H]3O[C@H](CO)[C@@H](O)[C@H](O)[C@@H]3O)[C@@H](O)[C@H]2O)C(=O)N1
EC numbers: 4.2.1.47 (GDP-mannose 4,6-dehydratase)

The same reaction in each source database:
- BiGG GMAND (GDP-D-mannose dehydratase): GDP-4-dehydro-6-deoxy-D-mannose + H2O H2O = GDP-D-mannose
- KEGG R00888 (GDP-alpha-D-mannose 4,6-hydro-lyase (GDP-4-dehydro-alpha-D-rhamnose-forming); GDP-mannose 4,6-hydro-lyase (GDP-4-dehydro-6-deoxy-D-mannose-forming)): GDP-mannose <=> GDP-4-dehydro-6-deoxy-D-mannose + H2O
- MetaCyc GDPMANDEHYDRA-RXN: GDP-alpha-D-mannose => GDP-4-dehydro-alpha-D-rhamnose + H2O
- Rhea 23820: GDP-alpha-D-mannose = GDP-4-dehydro-alpha-D-rhamnose + H2O
- SABIO-RK 588: GDPmannose = H2O + GDP-4-dehydro-D-rhamnose
- ModelSEED rxn00642 (GDP-mannose 4,6-hydro-lyase (GDP-4-dehydro-6-deoxy-D-mannose-forming); GDP-D-mannose 4,6-dehydratase; GDP-D-mannose dehydratase; GDP-D-mannosedehydratase; GDP-alpha-D-mannose 4,6-hydro-lyase (GDP-4-dehydro-alpha-D-rhamnose-forming); GDP-mannose 4,6-dehydratase; GDP-mannose 4,6-hydro-lyase; GDPmannose 4,6-hydro-lyase; Gmd; R00888; guanosine 5'-diphosphate-D-mannose oxidoreductase; guanosine diphosphomannose 4,6-dehydratase; guanosine diphosphomannose oxidoreductase): GDP-mannose = H2O + GDP-4-dehydro-D-rhamnose
- ModelSEED rxn30677 (GDPMANDEHYDRA-RXN; GDP-D-mannose 4,6-dehydratase; GDP-D-mannose dehydratase; GDP-D-mannosedehydratase; GDP-alpha-D-mannose 4,6-hydro-lyase (GDP-4-dehydro-alpha-D-rhamnose-forming); GDP-mannose 4,6-dehydratase; GDP-mannose 4,6-hydro-lyase; GDP-mannose 4,6-hydro-lyase (GDP-4-dehydro-6-deoxy-D-mannose-forming); GDPmannose 4,6-hydro-lyase; Gmd; guanosine 5'-diphosphate-D-mannose oxidoreductase; guanosine diphosphomannose 4,6-dehydratase; guanosine diphosphomannose oxidoreductase; reac_348): GDP-mannose = H2O + GDP-4-dehydro-D-rhamnose
- ModelSEED rxn38114 (GDPMANDEHYDRA-RXN.n; GDP-D-mannose 4,6-dehydratase; GDP-D-mannose dehydratase; GDP-D-mannosedehydratase; GDP-alpha-D-mannose 4,6-hydro-lyase (GDP-4-dehydro-alpha-D-rhamnose-forming); GDP-mannose 4,6-dehydratase; GDP-mannose 4,6-hydro-lyase; GDP-mannose 4,6-hydro-lyase (GDP-4-dehydro-6-deoxy-D-mannose-forming); GDPmannose 4,6-hydro-lyase; Gmd; guanosine 5'-diphosphate-D-mannose oxidoreductase; guanosine diphosphomannose 4,6-dehydratase; guanosine diphosphomannose oxidoreductase): GDP-mannose = H2O + GDP-4-dehydro-D-rhamnose
- VMH GMAND: GDP-alpha-D-mannose(2-) => Water + GDP-4-dehydro-6-deoxy-alpha-D-mannose(2-)
